Vamp2 (vesicle-associated membrane protein 2)
Rattus norvegicus, PhosphoSitePlus regulatory sites

Protein type: Membrane protein, integral; Motility/polarity/chemotaxis; Vesicle
UniProt: P63045

Modified sites with a known effect (1):
- S75 phosphorylation: DALQAGAsQFETSAA | domain Synaptobrevin | process: exocytosis, altered; endocytosis, altered | PMID 33582301
